Reaction: H2O + Hydantoin <-> Hydantoic acid (SABIO-RK)

Blastobacter sp.: dihydropyrimidinase (EC 3.5.2.2).
  Hydantoin + H2O => Hydantoic acid; rate law Michaelis-Menten; pH 7.5, 30 °C; concentration(Hydantoin) 0 to 0.02 M, Km(Hydantoin) 0.0057 M, Vmax/Km(Hydantoin) 0.1 l g^-1 s^-1, Vmax 0.0005667 mol s^-1 g^-1
  Hydantoic acid => Hydantoin + H2O; rate law Michaelis-Menten; pH 6, 30 °C; concentration(Hydantoic acid) 0 to 0.02 M, Vmax/Km(Hydantoic acid) 0.004833 l g^-1 s^-1, Vmax 0.0002167 mol s^-1 g^-1, Km(Hydantoic acid) 0.047 M
Escherichia coli: In cyclic amides (EC 3.5.2).
  Hydantoin + H2O => Hydantoic acid; recombinant; pH 8, 40 °C; concentration(Hydantoin) 0 to 0.01 M, Km(Hydantoin) 0.138 M, concentration(unknown compound) 0.01 mg/ml, Vmax 2.5e-06 mol s^-1 g^-1